nol9 (ZFIN:ZDB-GENE-070629-1)
GO-CAM causal activity model. Organism: Danio rerio.

Annotated activities:
- nol9 acts causally upstream of or within cleavage in ITS2 between 5.8S rRNA and LSU-rRNA of tricistronic rRNA transcript (SSU-rRNA, 5.8S rRNA, LSU-rRNA) [mutant phenotype: PMID 26624285]
- nol9 acts causally upstream of or within liver development [mutant phenotype: PMID 26624285]
- nol9 acts causally upstream of or within definitive hemopoiesis [mutant phenotype: PMID 26624285]
- nol9 acts causally upstream of or within digestive tract development [mutant phenotype: PMID 26624285]
- nol9 acts causally upstream of or within exocrine pancreas development [mutant phenotype: PMID 26624285]
- nol9 acts causally upstream of or within rRNA processing [mutant phenotype: PMID 26624285]